Curated chemical-gene interactions, Comparative Toxicogenomics Database
Organism: Mus musculus

The compound results in decreased expression of mRNA:
- Aars1, Aasdh, Aatk, Abcb4, Abcg8, Abtb1, Acbd6, Acd, Actb, Actr1a, Adam9, Adcy9, Aff1, Aff4, Aftph, Agfg1, Agfg2, Ago2, Agpat3, Agrn, Aifm1, Akap17b, Akap8l, Akap9, Akirin1, Aktip, Alad, Als2, Amdhd1, Anapc2, Anapc4, Anapc5, Anapc7, Ank, Ankrd16, Ankrd28, Ap1ar, Ap1b1, Ap1g2, Apeh, Aplp2, Apmap, Apob, Aqp9, Araf, Arel1, Arfgef1, Arfip1, Arhgap17, Arhgef11, Arhgef18, Arhgef19, Arhgef3, Arhgef5, Arih2os, Arl8b, Armc6, Armh3, Asb2, Atad1, Atf6b, Atg101, Atg12, Atg16l1, Atg2b, Atm, Atosa, Atp13a1, Atp1a1, Atp23, Atp6ap1, Atp8b1, Avl9, Avpr1a, Axin1, B4galt1, B4gat1, Bace1, Bahcc1, Bbc3, Bcas3, Bcs1l, Bdh1, Bicral, Bltp3b, Blvra, Bok, Bop1, Borcs6, Brd7, Brf2, Brms1, Brox, Bscl2, Bst2, Bud13, C2, C2cd2l, C3, C4a, C4b, Calm3, Camk2b, Camta2, Cand1, Cant1, Capn5, Cc2d1a, Ccar2, Ccdc117, Ccdc127, Ccdc181, Ccdc6, Ccpg1, Ccz1, Cd81, Cd99l2, Cdc16, Cdc42se1, Cdh1, Cdipt, Cdk2, Cdk5rap3, Cdk6, Xtbd1, Cdt1, Cdv3, Cenpb, Cep120, Cep152, Cep170b, Cep85, Cfi, Cggbp1, Cgnl1, Chchd4, Chd2, Chd8, Chmp3, Chrd, Cib1, Cilk1, Ckb, Cldn12, Cldn5, Clip1, Cln3, Cln5, Cmtm6, Cmtr1 (PMID 34813904)
- Cnot2, Coa5, Cog3, Cog8, Copa, Cops3, Coro1c, Cox10, Cox15, Cpn2, Cpne2, Cpt2, Creb3, Crlf3, Csde1, Csnk1g2, Csnk2a2, Csrnp1, Csrnp2, Csrp2, Ctc1, Ctnna1, Ctnnal1, Ctns, Cul1, Cxcl12, Cyb561a3, Cyld, Cyp4f13, mt-Cytb, Cyth4, Dag1, Daglb, Dcaf11, Dcaf15, Dcaf6, Dcaf7, Dcakd, Dcun1d4, Dda1, Slc19a2, Ddx17, Ddx39b, Ddx54, Decr1, Dedd, Dedd2, Degs1, Dennd6a, Dera, Derl2, Desi1, Dexi, Dgkd, Dhx30, Dhx33, Dhx37, Dhx38, Diablo, Dis3l, Dlg5, Dmgdh, Dnai1, Dnaja3, Dnajb6, Dnajc10, Dnajc16, Dnajc4, Dnajc7, Dnmt1, Dok3, Dolpp1, Dpagt1, Gpt, Dpp3, Dpp8, Dus1l, Dusp11, Dusp3, Dym, Ecsit, Edc4, Edem2, Edf1, Eeig1, Efnb1, Egln3, Eif2b3, Eif2s2, Eif2s3x, Eif3d, Eif3f, Eif3i, Eif3l, Eif4a1, Eloa, Emc10, Emc3, Emc6, Entpd4, Ep400, Ephb4, Eps15l1, Ercc3, Ercc5, Erp29, Errfi1, Esyt1, Ets2, Exoc2, Exosc7, Ext2, Extl2, Extl3, F10, F11, F11r, F2, F8a, Faah, Faap100, Fadd, Faf1, Fah, Fam114a1, Fam13b, Fam185a, Fam20a, Fam3c, Fam53a, Fam91a1, Farsb, Fat1, Fbrsl1, Fbxl17, Fbxo25, Fbxo38, Fbxo4, Fbxo45, Fbxo6, Fbxw5, Fermt2, Fgd6, Fgg, Fgl1, Fhip1b, Fhip2b, Fhod1, Fktn, Flnb, Fntb, Focad (PMID 34813904)
- Foxj2, Fpgs, Fryl, Fyco1, G3bp1, Gab1, Gak, Galnt10, Galnt2, Gapvd1, Gars1, Gbf1, Gcdh, Gcgr, Gdi1, Gdpd1, Get1, Ggcx, Gimap6, Gins1, Gle1, Glg1, Gltpd2, Golga1, Golga2, Golgb1, Gorasp1, Gpat4, Gpatch11, Gpbp1, Gpr155, Grb7, Grhpr, Grina, Grn, Gspt1, Gtf2h1, Gtf2h3, Gtf2i, Guk1, H2ac18, H6pd, Habp2, Hacd3, Hapln4, Hat1, Hbp1, Hbs1l, Hc, Hdac2, Hdac3, Hdgfl2, Hdlbp, Heatr1, Hectd1, Hectd3, Helz2, Hipk1, Hmgxb3, Hnrnpdl, Hnrnpm, Hp1bp3, Hps6, Hs3st3b1, Hsbp1, Hsd3b2, Hsdl1, Hsf1, Hspa9, Hyal2, Iars1, Iba57, Idh3a, Ier3ip1, Ifi47, Ift43, Igf2r, Igfals, Igip, Il13ra1, Ilrun, Impdh2, Inafm2, Inhca, Inpp5f, Inpp5k, Inppl1, Insr, Ints1, Ints10, Ints14, Ints3, Ints5, Ipo8, Ipo9, Ist1, Isy1, Itgb5, Itih1, Itih3, Itpr1, Itpr2, Itpripl1, Jagn1, Jmjd8, Jpt1, Kansl2, Katnip, Kbtbd4, Kcmf1, Kdm6b, Kdm7a, Khdc4, Kidins220, Klhdc10, Klhdc4, Klhl17, Klhl21, Klhl24, Klhl26, Klhl3, Klhl9, Kmt2a, Kmt2d, Kmt5c, Kpna1, Kpnb1, Lama3, Lamtor1, Lars1, Lasp1, Lcmt1, Ldb1, Ldlrap1, Lemd2, Leprotl1, Litaf, Llgl1, Llgl2, Lmnb2, Lmtk2, Lnpep, Lonp2, Lrba, Lrfn3, Lrg1, Lrig1, Lrp1, Lrp10, Lrp4 (PMID 34813904)
- Lrrc28, Lrrc59, Lrrc8d, Lrwd1, Lsm14b, Lsm4, Luzp1, Lypla2, Lysmd1, Lysmd4, Lzts2, Maf1, Mafg, Maged1, Maged2, Man2a1, Man2a2, Man2b1, Manba, Map2k2, Map3k21, Map4k3, Map4k4, Map7d1, Marf1, Mark2, Mark3, Mast2, Mb21d2, Mcl1, Mcmbp, Mcrip1, Med12, Med23, Med26, Med8, Meiob, Mettl17, Mfn1, Slc61a1, Mgrn1, Mib2, Mical3, Midn, Mier2, Mindy1, Mios, Mipep, Mlkl, Mlst8, Mlxipl, Mlycd, Mnat1, Mon2, Morc2a, Mroh1, Mrpl2, Mrpl28, Mrpl46, Mrpl50, Mrps26, Mrps34, Mrps9, Msantd4, Msh6, Mterf1a, Mtmr1, Mup1, Slc25a19, Mvb12a, Mxd4, Myd88, Myh9, Myo9b, Myorg, Naa40, Naip3l1, Nap1l4, Napg, Naprt, Nat8f2, Nat8f4, Naxd, Nbas, Ncaph2, Ncbp3, Nde1, Ndrg2, Ndst2, Necap2, Nedd4l, Neu1, Nfatc3, Nfe2l1, Nrf1, Nipal3, Nipbl, Nisch, Nlrp6, Nnmt, Noa1, Nod1, Nop14, Notum, Npc1, Npr2, Nras, Nrbp2, Nrdc, Nsd2, Nsd3, Nsmce1, Nsun4, Nt5c, Nt5m, Nthl1, Nuak2, Nudt19, Nup205, Nup210, Nup62, Nup93, Nup98, Oaf, Oat, Ogfod3, Ogfr, Oplah, Orc3, Osbpl9, Osgin1, Ostm1, P4hb, Pacs2, Pak4, Pan2, Parp14, Patl1, Pcbp4, Pcsk7, Pdcd2, Pdcd4, Pde4dip, Pds5b, Pex11b, Pex14, Pex19, Pex6, Pgam5, Pggt1b, Pgls, Phax (PMID 34813904)
- Phc2, Pheta1, Phf10, Phf5a, Phospho2, Pick1, Pid1, Pigl, Pik3cb, Pip5k1c, Pitpna, Pkp4, Pla2g15, Plcb3, Plec, Plekhf2, Plekhm2, Plin3, Plk3, Pllp, Plod3, Plxnb2, Pnkp, Podxl, Poglut1, Pold3, Poldip2, Poldip3, Poll, Polr1a, Polr1e, Polr3b, Polrmt, Pomp, Pon2, Ppfia1, Ppib, Ppil3, Ppm1k, Ppm1m, Ppme1, Ppp2ca, Ppp2r5c, Ppp2r5e, Ppp3cb, Ppp4c, Ppp4r3a, Ppp6r2, Prcp, Prdx1, Prkcz, Prkd2, Prmt3, Prnp, Prorp, Pros1, Prpf18, Prpf6, Prr13, Prr14, Prrc1, Prrc2b, Pskh1, Psmb10, Psmb6, Psmc4, Psmd13, Psmd4, Psmd8, Psme4, Psmf1, Psmg2, Ptbp1, Ptgr2, Ptk2, Ptpn1, Ptpn11, Ptpre, Pttg1ip, Pum1, Pum3, Pwwp3a, Pxylp1, Pygo2, Qrsl1, R3hcc1, Rab1a, Rab3ip, Rab40c, Rabgef1, Rabggta, Rai14, Ralb, Ramac, Ranbp1, Ranbp10, Rap2a, Rassf8, Rbbp4, Rbm45, Rbm4b, Rcc1l, Rdh5, Repin1, Rfc1, Rhbdf1, Rhno1, Rhoq, Rin3, Riok3, Rit1, Rlim, Rmc1, Rmnd1, Rnf135, Rnf166, Rnf169, Rnf19a, Rnf213, Rnf214, Rnf6, Rnf8, Rnpep, Rnpepl1, Rpap3, Rpl23, Rpn2, Rprd1a, Rprd1b, Rps6ka1, Rptor, Rras2, Rreb1, Rsph3a, Rusc2, Rxrb, S1pr2, Sae1, Sap130, Sap30l, Saraf, Sart3, Saysd1, Sbf1, Sbk1, Sbno1, Scamp1, Scamp2, Scamp5, Scap (PMID 34813904)
- Scarb2, Sccpdh, Sdc4, Sdhc, Sec16a, Sec24d, Sec63, Sema4a, Sema4b, Senp2, Serbp1, Sergef, Serinc3, Serpina10, Serpina3n, Sesn1, Setd3, Sf3b2, Sft2d2, Sfxn5, Sgpp1, Sh3bp2, Sh3bp5l, Sharpin, Shf, Siah1a, Sin3a, Sin3b, Sipa1l1, Slc22a1, Slc25a38, Slc25a45, Slc29a3, Slc2a1, Slc35b2, Slc35b3, Slc35b4, Slc35e1, Slc35e2, Slc35e3, Slc41a2, Slc45a4, Slc6a12, Slc8b1, Slc9a1, Slco2b1, Slx9, Smad3, Smap2, Smarcad1, Smarcd2, Smg6, Snip1, Snx11, Snx17, Snx21, Snx8, Sod2, Sort1, Sox5, Spata13, Spcs3, Specc1l, Spef1, Spns1, Spop, Sppl2b, Sppl3, Sptan1, Srp14, Srpk1, Srrm2, Srsf5, Srsf6, Srsf9, St3gal3, Stab2, Stambp, Stard5, Stau1, Stimate, Stk38l, Strbp, Strip1, Stt3a, Stx12, Sub1, Suds3, Sugp2, Supt6, Supv3l1, Surf4, Suz12, Sys1, Syt1, Syvn1, Szrd1, Tacc1, Taf15, Taldo1, Tap2, Tapt1, Tbc1d22a, Tbc1d5, Tbk1, Tdrd7, Tesk1, Tex264, Tfcp2l1, Tfdp1, Tgfbrap1, Thap11, Thap4, Them4, Timmdc1, Tk2, Tkt, Tlk1, Tm2d2, Tmem127, Tmem167b, Tmem183a, Tmem200b, Tmem201, Tmem250, Tmem263, Tmem268, Cdc50a, Tmem51, Tmem62, Tmem87a, Tnfaip1, Tnks, Tnks2, Tnrc6c, Tpd52l2, Tpi1, Trak2, Tram1, Trap1, Trappc10, Trappc14, Trim25, Trio, Triobp, Trip12, Trmt10a, Trmt1l, Trp53bp1, Trp53inp2 (PMID 34813904)
- Tsc2, Tsr3, Ttc13, Ttc19, Ttc27, Ttc39b, Ttll12, Ttyh2, Tubb5, Tubg1, Tulp4, Tut7, Txndc5, Txnl4b, Txnrd2, Uaca, Uba7, Ubap2, Ube2d2a, Ube2h, Ube2l3, Ube2q1, Ube2q2, Ube3b, Ube3c, Ube3d, Ube4b, Ublcp1, Ubr7, Unc119b, Unc13b, Unc45a, Uqcc1, Uqcc2, Uroc1, Usb1, Usf3, Ush2a, Uso1, Usp19, Usp20, Usp24, Usp4, Usp47, Utp6, Vav2, Vcf1, Vcp, Vdac2, Vps18, Vps26a, Vps28, Vps37b, Vps4a, Vps53, Vps54, Vrk3, Wasf2, Wbp2, Wbp4, Wdr7, Wtip, Wwc2, Xpot, Yipf1, Ywhaq, Zbtb17, Zbtb41, Zbtb44, Zbtb5, Zc3h12d, Zcchc24, Zdhhc7, Zer1, Zfc3h1, Zfhx2, Zfp148, Zfp282, Zfp369, Zfp39, Zfp512b, Zfp523, Zfp574, Zfp592, Zfp637, Zfp777, Zfx, Zkscan5, Zmym2, Zmym3, Zmym6, Znfx1, Znhit2, Zpr1, Zswim1 (PMID 34813904)

The compound results in increased expression of mRNA:
- Aaas, Abcd1, Abhd17a, Abhd4, Abhd8, Acad8, Acat3, Acot13, Acot4, Acot7, Acp1, Acsf2, Acsf3, Acta1, Actn4, Acy3, Adap2, Adh1, Adh5, Adi1, Adipor1, Adrm1, Afdn, Afmid, Agap3, Agpat2, Ak2, Akr1c12, Akt1s1, Aldob, Aldoc, Alg1, Alg14, Alg6, Alyref2, Angel2, Ankhd1, Ankrd11, Ankrd49, Anpep, Anxa11, Anxa5, Anxa6, Ap1s1, Ap2a1, Apoc2, Arf5, Arhgdib, Arid1b, Arrb2, Ascc1, Asgr2, Asl, Aspscr1, Ass1, Atg7, Atp2a1, Atp5f1d, Atp5mc2, Atp5mg, Atp5mj, Atp5pb, Atp5pf, Atp6v1g1, Atpaf2, Atxn7l3b, Aup1, B3gat3, B4galnt1, Bach1, Bax, Bet1l, Bhmt, Bloc1s1, Bloc1s2, Bola3, Brd2, Btd, C1qbp, C1rl, C1s1, Cadm1, Calm2, Calr, Camk1, Camta1, Capns1, Capzb, Ca14, Carm1, Cbr1, Cbs, Ccdc124, Ccdc174, Ccdc47, Ccdc59, Drc2, Ccdc86, Cd300lg, Cd47, Cd59a, Cd59b, Cd74, Cd82, Cd99, Cdc34, Cdo1, Ceacam1, Cebpa, Cebpg, Cenpv, Ces2g, Cfd, Cfhr2, Chaserr, Chd1, Chic2, Chka, Chmp1b, Chpt1, Ciao2b, Cideb, Cldn9, Cldnd1, Clec7a, Clptm1, Cmah, Cmip, Cmpk1, Cmtm8, Cnih4, Cnot4, Cnp, Cnrip1, Col4a1, Col5a3, Comt, Cops7a, Cops9, Copz1, Copz2, Coq5, Coq8b, Coq9, Cotl1, Cox17, mt-Co2, Cox5b, Cox6a1, Cox6c (PMID 34813904)
- Cox7a1, Cox7b, Crcp, Crebbp, Crls1, Crtc3, Csrp1, Ctdsp1, Ctsa, Cyb5r3, Cygb, Cyp2a12, Cyp2d26, Cyp46a1, Cyp4a31, Cyp4b1, Dapk3, Dcn, Ddx6, Dek, Dele1, Deptor, Dgat2, Dgcr6, Dhcr24, Dhcr7, Dhrsx, Dlst, Dnajc15, Dnajc19, Dnajc2, Dnase1l3, Dnph1, Dph3, Dpp4, Dpp9, Dpy30, Dusp23, Dynlrb1, E2f4, Echdc2, Echdc3, Ecm1, Eef2, Ehhadh, Eif3b, Eif4a2, Eif4e2, Eif4ebp2, Eif5a, Elp2, Elp3, Emc8, Eng, Eno1, Enpp4, Eprs1, Ergic3, Eri3, Erlec1, Etnppl, Exosc1, Exosc2, Ext1, F7, Fads6, Faf2, Fam167b, Fam3a, Fam98c, Fastk, Fbxo34, Fetub, Fezf2, Fis1, Fitm1, Fkbp1a, Fkbp2, Fkbp8, Fmo5, Foxp1, Foxp4, Fscn1, Furin, Fxyd1, Gabarap, Galm, Gapdh, Gatd1, Gchfr, Gckr, Gemin7, Get3, Ghdc, Gimap1, Gkap1, Glrx, Gmppa, Gnai2, Gnmt, Golga7, Gpx4, Grcc10, Gsk3a, Gss, Gsta4, Gstm4, Gstm6, Gstm7, Gtpbp6, Gulo, Gys2, H13, H2-Ab1, H2-T13, H2-D1, H2-DMb1, H2-K2, H2-Q6, H2-Q8, Haao, Hacd1, Hgs, Hgsnat, Hint1, Hint3, Hlx, Hmga1, Hmox2, Hnf1b, Hoga1, Hprt1, Hps4, Hras, Hsbp1l1, Hsd11b1, Hsd17b11, Hsd17b12, Hsf4, Hspa1a, Hspbp1, Htra2, Hyi, Ide, Idh1, Ifitm1, Ifitm3, Ifrd2, Immp2l, Immt (PMID 34813904)
- Inafm1, Inhba, Ino80b, Ino80d, Ip6k2, Iqgap2, Irak1, Iscu, Isoc2a, Itga5, Itm2b, Itprid2, Iyd, Junb, Jund, Kdm2a, Khk, Klc2, Klc4, Klf13, Klf6, Klf7, Klhdc3, Klk1b24, Klk1b4, Kmt2e, Krt10, Kxd1, L2hgdh, Lacc1, Lamtor4, Lbh, Ldha, Ldhb-ps, Ldlr, Lgals3bp, Lgals9, Lgsn, Lhpp, Lmo4, Lpin2, Lpp, Lrat, Lrrc8a, Lsm12, Lsm2, Lsm3, Lsm5, Lsr, Lss, Ltbp4, Luc7l3, Macrod1, Macroh2a1, Mad2l1bp, Maea, Magoh, Man1b1, Maob, Map1lc3a, Map3k3, Mapk3, Mapre1, Marchf5, Mau2, Mbd1, Mbd3, Mcts1, Mea1, Meaf6, Mettl22, Mettl26, Mfhas1, Slc33a2, Mgat4b, Mkks, Mnd1, Mob3b, Mocs3, Mospd3, Mpc2, Mpv17, Mrpl22, Mrpl23, Mrpl30, Mrpl33, Mrpl37, Mrpl4, Mrpl53, Mrpl54, Mrpl9, Mrps12, Mrps15, Mrps16, Mrps21, Mrps27, Mrps35, Mrps7, Msrb1, Mtarc1, Mtfp1, Mtfr1l, Mthfs, Mtln, Mtpn, Mxra8, Myg1, Myl1, Hemk2, Naa10, Naa80, Nabp2, Naca, Nacc2, Nars1, Nat8f3, Naxe, mt-Nd1, mt-Nd3, mt-Nd4l, Ndufa1, Ndufa10, Ndufa11, Ndufa12, Ndufa3, Ndufa5, Ndufa7, Ndufaf4, Ndufaf8, Ndufb6, Ndufb7, Ndufb8, Ndufc1, Ndufc2, Ndufs2, Ndufs4, Ndufs5-ps, Ndufv3, Nectin2, Nedd9, Nfib, Nfic, Nfix, Ngf, Nherf2, Nhp2, Nmd3, Nol6, Nop58, Nox4 (PMID 34813904)
- Npm1, Nqo2, Nr1h2, Nr1h3, Nrp1, Nsa2, Nsfl1c, Nt5dc2, Nudt8, Nudt9, Nupr1, Nxt2, Ocel1, Ola1, Oma1, Opa3, Optn, Orai1, Orai3, Osbpl1a, Oscar, Oxa1l, Oxld1, P2rx4, Pa2g4, Pabpn1, Pah, Pcbd2, Pcbp1, Pcolce, Pcyt2, Pdap1, Pdcd10, Pdcd6ip, Pdk2, Pdzd11, Pea15a, Pemt, Pex5, Pfdn4, Pgam1, Pgghg, Pglyrp1, Phpt1, Pias4, Pja2, Pklr, Plagl2, Plekhf1, Pltp, Pmf1, Pno1, Pofut2, Pold2, Polr1d, Polr1g, Polr2a, Ppa2, Ppcs, Ppm1g, Ppp1r11, Ppp1r35, Ppp2cb, Ppp2r1a, Ppp2r2d, Ppp6r1, Pptc7, Pqbp1, Prdm2, Prdx2, Prkaa2, Prmt5, Prorsd1, Prr3, Prrg2, Psmb3, Psmb7, Psmc5, Psmd1, Psme1, Psme3, Ptms, Ptpn21, Pts, Purb, Pvalb, Pxmp2, Pycr3, Pym1, Rab17, Rab1b, Rab26os, Rab4a, Rabl6, Rad23a, Rad23b, Raet1b, Raly, Rasa1, Rassf7, Rbck1, Rbis, Rbm25, Rbms1, Rbmx, Rbpms, Rbpms2, Rdh14, Rdh16, Rer1, Retreg1, Rfesd, Rfng, Rgs16, Rgs5, Rheb, Rhoc, Rhou, Rmdn3, Rnaseh2b, Rnaset2b, Rnd2, Rnf114, Rnf181, Rnf187, Rnf5, Rogdi, Rp9, Rpa3, Rpl18, Rpl27, Rpl27a-ps1, Rpl30, Rpl31-ps1, Rpl31-ps15, Rpl31-ps16, Rpl31-ps20, Rpl34, Rpl35, Rpl36al, Rpl37, Rpl38, Rpl7a, Rplp1, Rplp2, Rpp25l, Rps13, Rps15, Rps24, Rps27a (PMID 34813904)
- Rps27l, Rps29, Rps6, Rps7, Rps8, Rrp1b, Rsrc2, Rtl8a, Ruvbl2, Rxylt1, S100a1, S100a13, Samd4b, Sars2, Scaf1, Scamp4, Scand1, Scly, Scnn1a, Scrn2, Sdr39u1, Selenow, Sema4g, Sepsecs, Serf2, Serinc1, Serinc2, Serpind1, Sf3a2, Sfxn2, Sgta, Sigirr, Sirt2, Ski, Slc16a11, Slc17a4, Slc25a1, Slc25a23, Slc25a39, Slc25a44, Slc26a1, Slc35a4, Slc35h1, Slc38a7, Slc44a3, Slc46a1, Slc47a1, Slc4a7, Slc6a6, Slirp, Smdt1, Smim10l1, Smim12, Smim26, Smpdl3a, Smyd2, Snai2, Snd1, Snrnp70, Snrpa, Snrpb, Snrpg, Snx9, Sod3, Sord, Sparc, Spc24, Spen, Spg7, Spr, Spryd3, Sqstm1, Srd5a1, Srm, Srsf11, Ssbp3, Ssr2, Stard10, Stard3, Stip1, Stk40, Stx4a, Sult1a1, Surf1, Surf2, Susd4, Syngr2, Taco1, Tafazzin, Tagln2, Tapbpl, Tax1bp1, Tbc1d13, Tbc1d20, Tbc1d25, Tbl1x, Tbrg1, Tceal8, Tcf21, Tcf4, Tecr, Tgfb1, Them6, Timm10b, Timm17b, Timm8a1, Timm8b, Timp2, Tinagl1, Tjp3, Tkfc, Tlcd2, Tle5, Tm6sf2, Tmco1, Tmem106c, Tmem115, Tmem192, Tmem234, Tmem238, Tmem258, Tmem259, Tmem42, Tmem53, Tmem59, Tmem63b, Tmem80, Tmem86b, Tmem9, Tmem94, Tmprss6, Tmsb10, Tmsb4x, Tnfrsf1a, Tnk2, Tnrc6a, Tob2, Tomm40, Tomm6, Tomm7, Tpcn1, Tpgs1, Tpra1, Trabd, Traf4, Trappc3, Triap1, Trim2, Trip6, Trnau1ap (PMID 34813904)
- Trp53, Trpc4ap, Tsg101, Tspan7, Tst, Ttc38, Ttc7b, Tuba1a, Tusc2, Txnl4a, Tymp, Uba52, Ubald2, Ubap2l, Ube2a, Ube2d3, Ube2e3, Ube2f, Ube2g1, Ube2m, Ube2v1, Ubl4a, Ubl5, Ubl7, Ubxn8, Uchl3, Ufd1, Ugt1a1, Ugt1a2, Ugt1a5, Ugt1a6a, Ugt1a6b, Ugt2a3, Uqcr11, Uqcrh, Usp7, Vat1, Vcf2, Vegfb, Vgll4, Vkorc1l1, Vma21, Vmac, Vps25, Vwce, Wapl, Washc4, Wbp1, Wdr74, Wdsub1, Wipi1, Xpnpep3, Ybx3, Ykt6, Yrdc, Zbtb11os1, Zbtb7a, Zcchc17, Zbtb35, Zfp326, Zfp414, Zfp444, Zfp524, Zfp623, Zfp750, Zfp768, Zfp809, Zfp87, Zfp91, Zfp943, Zmat1, Znhit1 (PMID 34813904)

The compound affects the expression of mRNA:
- Ggnbp1, mt-Nd5 (PMID 34813904)

The compound results in decreased expression of protein:
- Mki67 (PMID 34813904)

Interactions in context:
- the compound binds to and results in increased activity of NR1I2 protein (PMID 33049310)
- the compound binds to and results in increased activity of PPARG protein (PMID 33049310)

Effects on cell and tissue processes:
- the compound results in decreased cell population proliferation, in Liver (PMID 34813904)
- [the compound results in decreased cell population proliferation] which results in decreased expression of MKI67 protein, in Liver (PMID 34813904)
- the compound promotes the reaction [[[Dexamethasone co-treated with 1-Methyl-3-isobutylxanthine co-treated with INS1 protein] affects cellular lipid metabolic process] which results in increased abundance of Lipids], in 3T3-L1 Cells (PMID 34323617)
- the compound promotes the reaction [[[Dexamethasone co-treated with 1-Methyl-3-isobutylxanthine co-treated with INS1 protein] affects cellular lipid metabolic process] which results in increased abundance of Lipids], in Skull, Bone Marrow, Stromal Cells, Cell Line (PMID 34323617)
- the compound promotes the reaction [[Ascorbic Acid co-treated with beta-glycerophosphoric acid co-treated with Dexamethasone co-treated with INS protein] results in increased fat cell differentiation], in Bone Marrow, Stromal Cells, Cells, Cultured (PMID 32473317)
- the compound promotes the reaction [[Dexamethasone co-treated with 1-Methyl-3-isobutylxanthine co-treated with INS protein] results in increased fat cell differentiation], in 3T3-L1 Cells (PMID 32473317)
- the compound promotes the reaction [[Dexamethasone co-treated with 1-Methyl-3-isobutylxanthine co-treated with INS protein] results in increased fat cell differentiation], in Skull, Bone Marrow, Stromal Cells, Cell Line (PMID 32473317)

Compound: Fenthion (MeSH D005284)
